A biosynthetic gene cluster
Organism: Acidovorax citrulli AAC00-1 (NCBI taxon 397945)
Biosynthetic class: NRPS, Type I; PKS
Locus: CP000512.1, positions 4108803-4146830
Annotation: completeness unknown, quality questionable.

Genes, in cluster order
- Aave_3722 (ABM34269.1): 4'-phosphopantetheinyl transferase. predicted role: biosynthetic, additional; domain order ACPS
- Aave_3723 (ABM34270.1): L-lysine 6-monooxygenase (NADPH). predicted role: biosynthetic; domains Orn_monoox
- Aave_3724 (ABM34271.1): cyclic peptide transporter. predicted role: transport
- Aave_3725 (ABM34272.1): ferric iron reductase protein FhuF
- Aave_3726 (ABM34273.1): conserved hypothetical protein
- Aave_3727 (ABM34274.1): conserved hypothetical protein. predicted role: biosynthetic, additional
- Aave_3728 (ABM34275.1): TonB-dependent siderophore receptor. predicted role: transport
- Aave_3729 (ABM34276.1): amino acid adenylation domain protein. predicted role: biosynthetic; domain order Condensation_LCL - AMP-binding - PCP - Thioesterase
- Aave_3730 (ABM34277.1): amino acid adenylation domain protein. predicted role: biosynthetic; domain order Condensation_LCL - AMP-binding - PCP - Epimerization - TIGR01720 - Condensation_DCL - AMP-binding - PCP
- Aave_3731 (ABM34278.1): amino acid adenylation domain protein. predicted role: biosynthetic; domain order Condensation_LCL - AMP-binding - PCP
- Aave_3732 (ABM34279.1): beta-ketoacyl synthase. predicted role: biosynthetic; domain order PKS_KS(Hybrid-KS) - PKS_AT - PKS_KR - PCP
- Aave_3733 (ABM34280.1): amino acid adenylation domain protein. predicted role: biosynthetic; domain order CAL_domain - PCP - Condensation_LCL - AMP-binding - PCP
- Aave_3734 (ABM34281.1): Taurine catabolism dioxygenase TauD/TfdA. predicted role: biosynthetic; domain order TauD
- Aave_3735 (ABM34282.1): Thioesterase. predicted role: biosynthetic, additional; domain order Thioesterase
- Aave_3736 (ABM34283.1): MbtH domain protein. predicted role: biosynthetic, additional
- Aave_3737 (ABM34284.1): RNA polymerase, sigma-24 subunit, ECF subfamily. predicted role: regulatory

References: PMID 26412281

This cluster makes acidobactin A, acidobactin B (MIBiG BGC0002419).

Compounds
- acidobactin A: SMILES CC1CC(=O)NC(CCCN(O)C=O)C(O)CC(=O)NC(C(C)O)C(=O)NC(CCCNO)C(=O)NC(CO)C(=O)NC(C(O)C(=O)O)C(=O)O1; database ids npatlas:NPA032826
- acidobactin B: SMILES CC1CC(=O)NC(CCCN(O)C=O)C(O)CC(=O)NC(C(C)O)C(=O)NC(CCCN)C(=O)NC(CO)C(=O)NC(C(O)C(=O)O)C(=O)O1; database ids npatlas:NPA032827